Increased, glutamate leads to Activation, Microglia
Key event relationship 2861, AOP-Wiki
Upstream event: Increased, glutamate
Downstream event: Activation, Microglia

Part of:
- Co-activation of IP3R and RyR leads to reduced IQ and increased socio-economic burden through non-cholinergic mechanisms (AOP 490)